A KEGG ortholog group

Functional classification:
* KEGG Orthology (KO) > Not Included in Pathway or Brite > Unclassified: signaling and cellular processes > Cell motility

This ortholog is penicillin-binding protein activator.
KEGG ortholog K07337

Genes in model organisms:
* Escherichia coli K-12 MG1655: lpoB

Cross-references:
* COG: COG3417

References:
* Typas A et al. Regulation of peptidoglycan synthesis by outer-membrane proteins. Cell 143:1097-109 (2010) doi:10.1016/j.cell.2010.11.038
* Paradis-Bleau C et al. Lipoprotein cofactors located in the outer membrane activate bacterial cell wall polymerases. Cell 143:1110-20 (2010) doi:10.1016/j.cell.2010.11.037
